Direct effects of Corticosterone on steroidogenesis, Decreased testosterone by adult Leydig cells
Key event 652, AOP-Wiki

Level of organisation: Cellular
Component: process regulation of steroid biosynthetic process (GO:0050810), action abnormal

Part of:
- Modulation of Adult Leydig Cell Function Subsequent to Glucocorticoid Activation (AOP 71, as key event)